Reaction: PMF (MNXM01) [side 1] + alpha-L-fructopyranose (MNXM41349) [side 1] = PMF (MNXM01) [side 2] + alpha-L-fructopyranose (MNXM41349) [side 2]
Mass and charge balanced. Transport between compartments.
Compounds:
- PMF (MNXM01; mnx:PMF), H, charge 1, SMILES [H+]
- alpha-L-fructopyranose (MNXM41349; chebi:37728), C6H12O6, charge 0, SMILES OC[C@@]1(O)OC[C@H](O)[C@H](O)[C@H]1O

The same reaction in each source database:
- ModelSEED: H+ [outside] + alpha-L-fructopyranose [outside] = H+ [inside] + alpha-L-fructopyranose [inside]

Names: TRANS-RXNAVI-26524.ce.brachyexp.CPD-10727_CPD-10727

Source identifiers: ModelSEED rxn29567
MetaNetX MNXR178854
